# AF4/FMR2 family member 4
KEGG ortholog K15185
Symbol: AFF4

Pathways
  Viral life cycle - HIV-1 (map03250)

Diseases
  CHOPS syndrome (H01569)

Functional classification
  KEGG Orthology (KO) > Brite Hierarchies > Protein families: genetic information processing > Transcription machinery
  Transcription machinery > Eukaryotic type > RNA polymerase II system > Other transcription-related factors > Super elongation complex (SEC)

Genes in model organisms
  Homo sapiens (human): AFF4
  Mus musculus (house mouse): Aff4
  Rattus norvegicus (rat): Aff4
  Danio rerio (zebrafish): aff4

References
  Lin C et al. AFF4, a component of the ELL/P-TEFb elongation complex and a shared subunit of MLL chimeras, can link transcription elongation to leukemia. Mol Cell 37:429-37 (2010) doi:10.1016/j.molcel.2010.01.026
